Drug group: Tramazoline
KEGG drug group DG01033

## Members
D08624  Tramazoline (INN)
D01347  Tramazoline hydrochloride (JAN/USAN)  <JP>

## Comment
ATC code: R01AA09
